PAPSS2: pathway-derived functional interactions
Reactome functional interaction network. Organism: Homo sapiens.

PAPSS2 is acted on by [expression control] SP2.